Left side:
- N-(1-deoxy-beta-D-fructopyranos-1-yl)-L-glutamate [N-(1-deoxy-β-D-fructopyranos-1-yl)-L-glutamate(1−)]: CHEBI:228149; formula C11H18NO9, charge -1; SMILES O=C([O-])CC[C@H]([NH2+]C[C@@]1(O)OC[C@@H](O)[C@@H](O)[C@@H]1O)C(=O)[O-]
- O2 [dioxygen]: CHEBI:15379; formula O2, charge 0; SMILES O=O
Right side:
- (2S)-2-[(E)-{[(2R,3S,4R,5R)-2,3,4,5-tetrahydroxyoxan-2-yl]methylidene}amino]pentanedioate: CHEBI:228150; formula C11H15NO9, charge -2; SMILES O=C([O-])CC[C@H](/N=C/[C@@]1(O)OC[C@@H](O)[C@@H](O)[C@@H]1O)C(=O)[O-]
- H2O2 [hydrogen peroxide]: CHEBI:16240; formula H2O2, charge 0; SMILES OO
- H(+) [hydron]: CHEBI:15378; formula H, charge 1; SMILES [H+]
Reaction SMILES (left to right): O=C([O-])CC[C@H]([NH2+]C[C@@]1(O)OC[C@@H](O)[C@@H](O)[C@@H]1O)C(=O)[O-].O=O>>O=C([O-])CC[C@H](/N=C/[C@@]1(O)OC[C@@H](O)[C@@H](O)[C@@H]1O)C(=O)[O-].[H]OO[H].[H+]
Status: approved, chemically balanced.

Literature: PMID:14568004, PMID:12506967

These participants make up RHEA:77835: N-(1-deoxy-beta-D-fructopyranos-1-yl)-L-glutamate + O2 = (2S)-2-[(E)-{[(2R,3S,4R,5R)-2,3,4,5-tetrahydroxyoxan-2-yl]methylidene}amino]pentanedioate + H2O2 + H(+)
Comment: RHEA:77835 part of RHEA:77831 Published in: Horiuchi, T., Kurokawa, T. and Saito, N. Purification and properties of fructosyl-amino acid oxidase from Corynebacterium sp. 2-4-1. Agr Biol Chem Tokyo 53 (1989) 103–110. DOI: 10.1080/00021369.1989.10869245
Specific form of: an N-(1-deoxy-beta-D-fructopyranos-1-yl)amine + O2 = an (E)-{[(2R,3S,4R,5R)-2,3,4,5-tetrahydroxyoxan-2-yl]methylidene}amine + H2O2 + H(+) (RHEA:77791)
